Relations of Homo sapiens SLC25A15 in HumanCyc, through Pathway Commons
Pathway Commons derived these pairs by rule from the database's reactions. Any PMIDs belong to those reactions, and may not test the pair.

SLC25A15 catalyses a step that follows the step catalysed by ARG1 [PMID 1008818, 2241902, 2515788, 7649538, 10369256, 12807890 and 3 more]; ARG2 [PMID 9144563, 11370664, 14598172, 16128822]; GATM [PMID 3800397, 8547310, 14598172].
SLC25A15 controls transport of the chemical L-ornithinium(1+) [PMID 10369256, 12807890, 12948741].